A KEGG ortholog group

Pathways
  beta-Lactam resistance (map01501)

Functional classification
  KEGG Orthology (KO) > Brite Hierarchies > Protein families: signaling and cellular processes > Antimicrobial resistance genes
  Enzymes > 3. Hydrolases > 3.5  Acting on carbon-nitrogen bonds, other than peptide bonds > 3.5.2  In cyclic amides > 3.5.2.6  beta-lactamase
  Antimicrobial resistance genes > Gene variants > beta-Lactamase genes > Class A [MT]
  Antimicrobial resistance: KEGG signatures [br01600.html] > Signature KOs for antimicrobial resistance

The ortholog described above: beta-lactamase class A CARB-17
KEGG ortholog K19217
Symbol: blaCARB-17
EC: 3.5.2.6

Cross-references
  COG: COG2367
  GO: 0008800

References
  Chiou J et al. CARB-17 family of beta-lactamases mediates intrinsic resistance to penicillins in Vibrio parahaemolyticus. Antimicrob Agents Chemother 59:3593-5 (2015) doi:10.1128/AAC.00047-15
